MNXR133942: pyruvate kinase

Reaction: 8-Bromoadenosine 5'-diphosphate + 2 H(+) + phosphoenolpyruvate = 8-Bromoadenosine 5'-triphosphate + pyruvate
Mass and charge balanced.
Compounds:
- 8-Bromoadenosine 5'-diphosphate (MNXM166697; sabiorkM:23804), C10H14BrN5O10P2, charge 0, SMILES NC1=C2N=C(Br)N([C@@H]3O[C@H](COP(=O)(O)OP(=O)(O)O)[C@@H](O)[C@H]3O)C2=NC=N1
- H(+) (MNXM1; mnx:PROTON), H, charge 1, SMILES [H+]
- phosphoenolpyruvate (MNXM73; chebi:58702), C3H2O6P, charge -3, SMILES C=C(OP(=O)([O-])[O-])C(=O)[O-]
- 8-Bromoadenosine 5'-triphosphate (MNXM166698; sabiorkM:23794), C10H15BrN5O13P3, charge 0, SMILES N=C1N=C2C(=CN1)N=C(Br)N2[C@@H]1O[C@H](COP(=O)(O)OP(=O)(O)OP(=O)(O)O)[C@@H](O)[C@H]1O
- pyruvate (MNXM23; chebi:15361), C3H3O3, charge -1, SMILES CC(=O)C(=O)[O-]
EC numbers: 2.7.1.40 (pyruvate kinase)

The same reaction in each source database:
- SABIO-RK 9725: Phosphoenolpyruvate + 8-Bromoadenosine 5'-diphosphate = Pyruvate + 8-Bromoadenosine 5'-triphosphate
